Caption: Schematic pathway of glycogen and trehalose synthesis (). Both trehalose synthase and glycogen synthase were mutated to test the role of glycogen in chlamydospore formation.
Paper: Chlamydospore Formation during Hyphal Growth in Cryptococcus neoformans. Xiaorong Lin, et al. Eukaryot Cell. 2005 Oct;4(10):1746-1754. PMC1265899, F5
Pathway figure: Schematic pathway of glycogen and trehalose synthesis ()
